MNXR119406: podophyllotoxin 7-glucoside glucosidase

Reaction: podophyllotoxin (MNXM12703) + D-glucose (MNXM1364061) = podophyllotoxin 7-glucoside (MNXM148441) + H2O (WATER)
Mass and charge balanced.
Compounds:
- podophyllotoxin (MNXM12703; chebi:50305), C22H22O8, charge 0, SMILES COC1=CC([C@@H]2C3=C(C=C4OCOC4=C3)[C@H](O)[C@H]3COC(=O)[C@H]23)=CC(OC)=C1OC
- D-glucose (MNXM1364061; chebi:4167), C6H12O6, charge 0, SMILES OC[C@H]1OC(O)[C@H](O)[C@@H](O)[C@@H]1O
- podophyllotoxin 7-glucoside (MNXM148441; metacycM:CPD-16746), C28H32O13, charge 0, SMILES COC1=CC([C@@H]2C3=CC4=C(C=C3[C@@H](O[C@@H]3O[C@H](CO)[C@@H](O)[C@H](O)[C@H]3O)C3COC(=O)C32)OCO4)=CC(OC)=C1OC
- H2O (WATER; mnx:WATER), H2O, charge 0, SMILES [H]O[H]
EC numbers: 3.2.1

The same reaction in each source database:
- MetaCyc RXN-15507 (podophyllotoxin 7-glucoside glucosidase): podophyllotoxin 7-glucoside + H2O => podophyllotoxin + D-glucopyranose
- ModelSEED rxn44935 (podophyllotoxin 7-glucoside glucosidase): H2O + podophyllotoxin 7-glucopyranoside = D-Glucose + Podophyllotoxin
